Text mining of the figure suggests these Homo sapiens genes: CD86, TLR2, CD163, STAT3, CDH1, IL1B, MIF

Caption: M1 macrophages appear to promote carcinogenesis in the bladder. This occurs through activation of the Stat3 pathway as well as MMP-9 expression, resulting in EMT and basement membrane disruption respectively. M2 macrophages have varying effects on bladder tumors depending on their microenvironment. In hypoxic conditions M2 cells promote the increased production of VEGF, TNF-α, COX-2, IL-1β and MIF, which improve BCG outcomes. Alternatively, under normoxic conditions M2 cells inhibit IL-12, IL-18, IL-1β and TNF-α secretion, resulting in immunosuppression.
Paper: Immunological Basis in the Pathogenesis and Treatment of Bladder Cancer. David B. Thompson, et al. Expert Rev Clin Immunol. ;11(2):265-279. PMC4637163, F3
Pathway figure: Immunological Basis in the Pathogenesis and Treatment of Bladder Cancer
